Organism: Pseudomonas fluorescens (strain Pf0-1)

Sub-pathway: 7,8-dihydroneopterin triphosphate from GTP
Step 1 of 1: GTP cyclohydrolase FolE2, gene folE2 (Pfl01_5658), UniProt Q3K4B0, EC 3.5.4.16
  GTP + H2O = 7,8-dihydroneopterin 3'-triphosphate + formate + H(+) [RHEA:17473]
  Evidence for the pathway: by sequence model

Pathway: 7,8-dihydroneopterin triphosphate biosynthesis (cofactor biosynthesis) in Pseudomonas fluorescens (strain Pf0-1).
